# PIP3
Type: small molecule
Organism: Homo sapiens
Identifier: CHEBI:16618

Curated causal relations that act on it:
- PI3K (complex: PIK3R1, PIK3CA) up-regulates the quantity of PIP3 (small molecule).
  Evidence (PMID 21798082; Homo sapiens): Phosphorylated irs then acts as docking site to recruit and activate phosphatidylinositol-3-kinase (pi3k) which phosphorylates membrane phospholipids, generating phosphoinositide-3,4,5-triphosphate (pip3) from phosphoinositide-4,5-biphosphate. (pip2).
- PIK3R1 (Phosphatidylinositol 3-kinase regulatory subunit alpha) up-regulates the quantity of PIP3 (small molecule) (indirect).
  Evidence (PMID 21798082; Rattus norvegicus): Phosphorylated irs then acts as docking site to recruit and activate phosphatidylinositol-3-kinase (pi3k) which phosphorylates membrane phospholipids, generating phosphoinositide-3,4,5-triphosphate (pip3) from phosphoinositide-4,5-biphosphate. (pip2).
- PI3K (complex: PIK3R1, PIK3CA) up-regulates the quantity of PIP3 (small molecule) by chemical modification.
  Evidence (PMID 24647478; Homo sapiens): Stimulation of tyrosine kinase receptors initiates a signaling cascade that activates pi3k. Activated pi3k uses pip2 to generate pip3, 24647478
  Evidence (PMID 12040186; Homo sapiens): The activated PI3K converts the plasma membrane lipid phosphatidylinositol-4,5-bisphosphate [PI(4,5)P2] to phosphatidylinositol-3,4,5-trisphosphate [PI(3,4,5)P3].
- PIK3C2A (Phosphatidylinositol 4-phosphate 3-kinase C2 domain-containing subunit alpha) up-regulates PIP3 (small molecule) by chemical modification.
  Evidence (PMID 23119004; Homo sapiens): Pi3ks phosphorylate the d3 position of membrane phosphatidylinositides to generate phosphatidylinositol 3,4,5-triphosphate (pip3).
- PIK3CA (Phosphatidylinositol 4,5-bisphosphate 3-kinase catalytic subunit alpha isoform) up-regulates the quantity of PIP3 (small molecule) by chemical modification.
  Evidence (PMID 24647478; Homo sapiens; AKT is a serine-threonine protein kinase that plays important roles in cell growth, proliferation and apoptosis. It is activated after binding to phosphatidylinositol phosphates (PIPs) with phosphate s at positions 3, 4 and 3,4,5 on the inositol ring): Stimulation of tyrosine kinase receptors initiates a signaling cascade that activates pi3k. Activated pi3k uses pip2 to generate pip3, which recruit akt to the plasma membrane through its pleckstrin homology (ph) domain, permitting its activation by pdks.
  Evidence (PMID 24367090; Homo sapiens; AKT is a serine-threonine protein kinase that plays important roles in cell growth, proliferation and apoptosis. It is activated after binding to phosphatidylinositol phosphates (PIPs) with phosphate s at positions 3, 4 and 3,4,5 on the inositol ring): Insulin activation of phosphoinositide 3-kinase (pi3k) signaling regulates glucose homeostasis through the production of phosphatidylinositol 3,4,5-trisphosphate (pip3). The dual-specificity phosphatase and tensin homolog deleted on chromosome 10 (pten) blocks pi3k signaling by dephosphorylating pip3, and is inhibited through its interaction with phosphatidylinositol 3,4,5-trisphosphate-dependent rac exchanger 2
- PIK3CB (Phosphatidylinositol 4,5-bisphosphate 3-kinase catalytic subunit beta isoform) up-regulates the quantity of PIP3 (small molecule) by chemical modification.
  Evidence (PMID 21779497; Homo sapiens): The activation of pi3k results in the generation of the second messenger, phosphatidylinositol 3,4,5-triphosphate (pip3) from phosphatidylinositol 4,5-bisphosphate (pip2). In vivo, class i pi3ks primarily generate phosphatidylinositol-3,4,5-trisphosphate (pip3) from phosphatidylinositol- 4,5-bisphosphate (pi-4,5-p2)
- PIK3CG (Phosphatidylinositol 4,5-bisphosphate 3-kinase catalytic subunit gamma isoform) up-regulates PIP3 (small molecule) by chemical modification.
  Evidence (PMID 16847462; Homo sapiens): The activation of pi3k results in the generation of the second messenger, phosphatidylinositol 3,4,5-triphosphate (pip3) from phosphatidylinositol 4,5-bisphosphate (pip2). In vivo, class i pi3ks primarily generate phosphatidylinositol-3,4,5-trisphosphate (pip3) from phosphatidylinositol- 4,5-bisphosphate (pi-4,5-p2)
  Evidence (PMID 21779497; Homo sapiens): The activation of pi3k results in the generation of the second messenger, phosphatidylinositol 3,4,5-triphosphate (pip3) from phosphatidylinositol 4,5-bisphosphate (pip2). In vivo, class i pi3ks primarily generate phosphatidylinositol-3,4,5-trisphosphate (pip3) from phosphatidylinositol- 4,5-bisphosphate (pi-4,5-p2)
- INPP5D (Phosphatidylinositol 3,4,5-trisphosphate 5-phosphatase 1) down-regulates the quantity of PIP3 (small molecule) by chemical modification.
  Evidence (PMID 12421919; Homo sapiens): Two inositol phosphatases implicated in the degradation of PI(3, 4, 5)P3, namely the 5_ phosphatase Src homology 2 domain containing inositol polyphosphate phosphatase (SHIP) and the 3_ phosphatase and tensin homolog deleted on chromosome ten
- INPPL1 (Phosphatidylinositol 3,4,5-trisphosphate 5-phosphatase 2) down-regulates PIP3 (small molecule) by chemical modification.
  Evidence (PMID 9111325; Homo sapiens): Sip specifically and markedly reduced the level of phosphatidylinositol (3,4,5) triphosphate [ptdins(3,4,5)p3] generated in oocytes in response to insulin
- PTEN (Phosphatidylinositol 3,4,5-trisphosphate 3-phosphatase and dual-specificity protein phosphatase PTEN) down-regulates the quantity of PIP3 (small molecule) by chemical modification.
  Evidence (PMID 11875759; Homo sapiens): PTEN dephosphorylates PI3P, lowering its cellular levels and resulting in the down-regulation of AKT.